Ligand: HTR1B
Organism: Homo sapiens
Protein name: 5-hydroxytryptamine receptor 1B

Receptors in cell-cell communication lists:
- HTR1A (5-hydroxytryptamine receptor 1A): listed by Cellinker (via LIANA)